# CHRM1-DRD2 complex

Organism: Homo sapiens
Source: CORUM
Cell line: HEK293T cells
Purification: bioluminescence resonance energy transfer; coimmunoprecipitation
Reference: PMID 36467044

Subunits (2):
- CHRM1 (cholinergic receptor muscarinic 1): Muscarinic acetylcholine receptor M1
- DRD2 (dopamine receptor D2): D(2) dopamine receptor

Functions: G protein-coupled receptor signaling pathway; G protein-coupled dopamine receptor signaling pathway; G protein-coupled acetylcholine receptor signaling pathway
Disease: Parkinson's disease (PD) is a neurodegenerative disorder characterized by motor control deficits, which is associated with the loss of striatal dopaminergic neurons from the substantia nigra. In parallel to dopaminergic denervation, there is an increase of acetylcholine within the striatum, resulting in a striatal dopaminergic-cholinergic neurotransmission imbalance. Currently, available PD pharmacotherapy (e.g., prodopaminergic drugs) does not reinstate the altered dopaminergic-cholinergic balance. In addition, it can eventually elicit cholinergic-related adverse effects (PMID: 32231561).
Drugs: The study evaluated the functional interplay between both receptors via behavioral studies, by implementing the classical acute reserpine pharmacological animal model of experimental parkinsonism. Reserpinized mice were administered with a D2R-selective agonist (sumanirole) and/or an M1R-selective antagonist (VU0255035), and alterations in PD-related behavioral tasks (i.e., locomotor activity) were evaluated. Importantly, VU0255035 (10 mg/kg) potentiated the antiparkinsonian-like effects (i.e., increased locomotor activity and decreased catalepsy) of an ineffective sumanirole dose (3 mg/kg). The data suggest the existence of putative striatal D2R/M1R heteromers, which might be a relevant target to manage PD motor impairments with fewer adverse effects (PMID: 32231561).
